Text mining of the figure suggests these Homo sapiens genes: TF, CDK1, ACER2, ADORA3, DIAPH3, PDK4

Caption: Mechanism diagram of TF against dementia. Results were derived from experimental demonstration, literature searching, and the KEGG PATHWAY database.
Paper: Tianma Formula Alleviates Dementia via ACER2-Mediated Sphingolipid Signaling Pathway Involving Aβ. Haochang Lin, et al. Evid Based Complement Alternat Med. 2021;2021:6029237. PMC8357478, F9
Pathway figure: Tianma Formula Alleviates Dementia via ACER2-Mediated Sphingolipid Signaling Pathway Involving AB
